Regulon: CcmR regulon
Organism: Synechococcus elongatus PCC 7942
Source: RegPrecise 3
Regulator type: Transcription factor
Regulation mode: repressor
Size: 6 genes in 3 operons
Method: comparative genomics reconstruction; positions are relative to the first gene's start codon
Biological process: Carbon dioxide fixation
Regulator family: LysR
Regulator locus tag: Synpcc7942_1310
Regulog: CcmR - Cyanobacteria

Regulated operons:
- cmpA-cmpB-cmpC-cmpD. Site: ATTGACTTAGCTCTAT at -186 (score 4.9). Genes: cmpA (Synpcc7942_1488): Bicarbontate ABC transporter, substrate-binding protein; cmpB (Synpcc7942_1489): Bicarbontate ABC transporter, permease protein; cmpC (Synpcc7942_1490): Bicarbontate ABC transporter, ATP-binding protein 1; cmpD (Synpcc7942_1491): Bicarbontate ABC transporter, ATP-binding protein 2.
- ccmR. Site: ATAGACTTAAATCTAT at -34 (score 5.7). Genes: ccmR (Synpcc7942_1310): Carbon assimilation transcriptional regulator, LysR family.
- sbtA. Site: ATAGACAGGAATCTAT at -207 (score 4.6). Genes: sbtA (Synpcc7942_1475): High-affinity, low-flux sodium dependent bicarbonate transporter.
